PI3K/AKT signalling
Signed pathway graph from Reactome. Organism: Homo sapiens.

ATP activates or gives rise to (+) Activated TrkA receptor:Phospho-IRS1/2; PIP3:PDK1:AKT; ADP; PIP3
PIP2 activates or gives rise to (+) ADP; PIP3
AKT1 activates or gives rise to (+) AKT1
Activated TrkA receptor:IRS1/2 is a complex of IRS1/2, Activated TrkA receptor complex
Activated TrkA receptor:IRS1/2 activates or gives rise to (+) Activated TrkA receptor:Phospho-IRS1/2; ADP
Activated TrkA receptor:Phospho-IRS1/2:PI3K(p85:p110) is a complex of Activated TrkA receptor:Phospho-IRS1/2, PI3K
Phospho-IRS1/2:PI3K(p85:p110) activates or gives rise to (+) PIP3
PIP3:PDK1:AKT is a complex of PIP3, PDPK1, AKT1
PIP3:PDK1:AKT activates or gives rise to (+) PIP3:PDK1:AKT; ADP
PIP3:RhoA is a complex of PIP3, RHOA
THEM4 inhibits (-) ADP
TORC2 complex activates or gives rise to (+) ADP
TRIB3 inhibits (-) ADP

Genes (7): AKT1, IRS1, PDK1, PDPK1, RHOA, THEM4, TRIB3